Proposed neuroprotective role of Withaferin A (WA) in the modulation of pathways implicated in neurological abnormalities and dysfunctions.Parkinson’s disease (PD): WA is a known inhibitor of the Cdc37/Hsp90 complex
Implications of Withaferin A in neurological disorders. Natasha Ram, et al. Neural Regen Res. 2021 Feb;16(2):304-305. PMC7896225, F1

Proposed neuroprotective role of Withaferin A (WA) in the modulation of pathways implicated in neurological abnormalities and dysfunctions.Parkinson’s disease (PD): WA is a known inhibitor of the Cdc37/Hsp90 complex. Inhibition of Cdc37/Hsp90 has resulted in a decrease of pathological protein LRRK2 in cellular models. WA exposure also increased the expression of p62 intracellularly, which could potentially be responsible for decreased levels of α-synuclein. WA also rescued low levels of dopamine (DA) and homovanillic acid (HVA) to improve motor deficits. Cerebral infarction (CI): In vitro WA treatment reduced expression of matrix metalloproteinases (MMPs), which mitigate VSMC migration and proliferation. In vivo the PI3K/Akt pathway was activated through induced CI, leading to a prevention of apoptosis. Reactive gliosis (RG): inhibition of both expression and polymerization of intermediate filaments (IFs) by WA led to a decrease in astrocyte reactivity and neuronal apoptosis. Amyotrophic lateral sclerosis (ALS): WA induced expression of Hsp25, which led to a decrease in mutant superoxide dismutase 1 (SOD1) and a decrease in neuronal apoptosis. Suppression of nuclear factor kappa B (NF-κB) by WA is linked to clearance of transactive response DNA-binding protein 43 (TDP-43). Human immunodeficiency virus-associated neurological dysfunctions (HIV-AND): WA treatment lowered amyloid beta (Aβ) aggregation in SH-APP cells. Reduced dendritic beading and cytoplasmic vacuoles were also shown in cells treated with WA. Uncertain until further study , leads to , prevents .

Candidate Homo sapiens genes, from OCR of the figure and alias matching: CDC37, LRRK2, SOD1
